Immunosuppression and apoptosis activation mediated by p53-Bcl2/Bax signaling pathway -The potential mechanism of goldfish (Carassius auratus Linnaeus) gill disease caused by Myxobolus ampullicapsulatus
Immunosuppression and apoptosis activation mediated by p53-Bcl2/Bax signaling pathway -The potential mechanism of goldfish (Carassius auratus Linnaeus) gill disease caused by Myxobolus ampullicapsulatus . Senyue Liu, et al. Front Immunol. 2022;13:998975. PMC9469021, F10

A model of immunosuppression in gills of goldfish infected with Myxobolus ampullicapsulatus. Schematic diagram showing the main immune-related events involved in gill Myxobolus ampullicapsulatus in goldfish inferred from the results of this study. Red arrow represents up-regulation; green arrow represents down-regulation.

Automatic matches of the figure's words to Homo sapiens gene names (unchecked): CCR9, IFNG, CTSA, IL1B, CTSB
